carbazole 1,9a-dioxygenase
Rhea reaction RHEA:27842

Enzyme classification: EC 1.14.12.22, carbazole 1,9a-dioxygenase
Equation: 9H-carbazole + NADPH + O2 + H(+) = 2'-aminobiphenyl-2,3-diol + NADP(+)
Left side:
- 9H-carbazole: CHEBI:27543; formula C12H9N, charge 0; SMILES c1ccc2c(c1)[nH]c1ccccc12
- NADPH [NADPH(4−)]: CHEBI:57783; formula C21H26N7O17P3, charge -4; SMILES NC(=O)C1=CN([C@@H]2O[C@H](COP(=O)([O-])OP(=O)([O-])OC[C@H]3O[C@@H](n4cnc5c(N)ncnc54)[C@H](OP(=O)([O-])[O-])[C@@H]3O)[C@@H](O)[C@H]2O)C=CC1
- O2 [dioxygen]: CHEBI:15379; formula O2, charge 0; SMILES O=O
- H(+) [hydron]: CHEBI:15378; formula H, charge 1; SMILES [H+]
Right side:
- 2'-aminobiphenyl-2,3-diol: CHEBI:29010; formula C12H11NO2, charge 0; SMILES Nc1ccccc1-c1cccc(O)c1O
- NADP(+) [NADP(3−)]: CHEBI:58349; formula C21H25N7O17P3, charge -3; SMILES NC(=O)c1ccc[n+]([C@@H]2O[C@H](COP(=O)([O-])OP(=O)([O-])OC[C@H]3O[C@@H](n4cnc5c(N)ncnc54)[C@H](OP(=O)([O-])[O-])[C@@H]3O)[C@@H](O)[C@H]2O)c1
Reaction SMILES (left to right): C1=CC=C2C(=C1)NC1=CC=CC=C12.NC(=O)C1=CN([C@@H]2O[C@H](COP(=O)([O-])OP(=O)([O-])OC[C@H]3O[C@@H](N4C=NC5=C4N=CN=C5N)[C@H](OP(=O)([O-])[O-])[C@@H]3O)[C@@H](O)[C@H]2O)C=CC1.O=O.[H+]>>NC1=CC=CC=C1C1=CC=CC(O)=C1O.NC(=O)C1=CC=C[N+]([C@@H]2O[C@H](COP(=O)([O-])OP(=O)([O-])OC[C@H]3O[C@@H](N4C=NC5=C4N=CN=C5N)[C@H](OP(=O)([O-])[O-])[C@@H]3O)[C@@H](O)[C@H]2O)=C1
Status: approved, chemically balanced.
Gene Ontology function: GO:0018564 carbazole 1,9a-dioxygenase [NAD(P)H] activity
Cross-references: MetaCyc RXN-11511; KEGG R09512

Enzymes curated in Swiss-Prot (2 proteins, 2 organisms):
- Metapseudomonas resinovorans (Pseudomonas resinovorans): carAa, Carbazole 1,9a-dioxygenase, terminal oxygenase component CarAa (Q8G8B6; experimental; PMID:12450807)
- Sphingomonas sp: carAa, Carbazole 1,9a-dioxygenase, terminal oxygenase component CarAa (D5IGG0)

Literature: PMID:20368802, PMID:12450807
